Reaction: Gibberellin A14 aldehyde <=> Gibberellin A14
KEGG reaction R06339

[Equation]
Gibberellin A14 aldehyde <=> Gibberellin A14

[Compounds]
  Gibberellin A14 aldehyde (C11853, C20H28O4)
  Gibberellin A14 (C11858, C20H28O5)

[Substrate-product pairs]
  Gibberellin A14 aldehyde / Gibberellin A14 (RC01453)

[Pathways]
  Diterpenoid biosynthesis (map00904)
  Metabolic pathways (map01100)
  Biosynthesis of secondary metabolites (map01110)

[Modules]
  Gibberellin A1 biosynthesis, GGPP => GA1 (M00929)

[Orthologs]
  cytochrome P450 monooxygenase 1 (P450I, CYP68A, K12917)

[Comment]
  GA 7-oxidase,GA7ox
  unclear reaction
